Regulon: Rex regulon
Species: Roseiflexus castenholzii DSM 13941
Database: RegPrecise 3
Biological process: Energy metabolism
Effector: NADH
Regulator family: Rex
Regulator locus tag: Rcas_1392
Regulog: Rex - Chloroflexia
Regulator type: Transcription factor
Regulation mode: repressor
Size: 28 genes in 11 operons
Method: comparative genomics reconstruction; positions are relative to the first gene's start codon

Regulated operons:
- cyoA-cyoB. Site: TCGTGCAACTTTTCACGT at -127 (score 4.1). Genes: cyoA (Rcas_3558): Cytochrome c oxidase polypeptide II (EC 1.9.3.1); cyoB (Rcas_3557): Cytochrome c oxidase polypeptide I (EC 1.9.3.1).
- fpr. Site: CTGTTCCTTTCATCACAA at -115 (score 3.9). Genes: fpr (Rcas_4255): Ferredoxin--NADP(+) reductase (EC 1.18.1.2).
- Cagg_2669-Cagg_2670. Sites: TTGTGATTATTATTACAA at -79 (score 5.3); TCGTGAAGCATATCACGA at -53 (score 5.2). Genes: Cagg_2669 (Rcas_3898): Cytochrome c family protein; Cagg_2670 (Rcas_3899): hypothetical protein.
- Cagg_1949. Site: TTGTGCAAGATTTCACGG at -44 (score 4.3). Genes: Cagg_1949 (Rcas_3936): GCN5-related N-acetyltransferase.
- atpB-atpE-atpF-atpH-atpA-atpG-atpD-atpC. Site: TTGTGAAAGTGTTCTCAA at -36 (score 4.4). Genes: atpB (Rcas_1271): ATP synthase A chain (EC 3.6.3.14); atpE (Rcas_1270): ATP synthase C chain (EC 3.6.3.14); atpF (Rcas_1269): ATP synthase B chain (EC 3.6.3.14); atpH (Rcas_1268): ATP synthase delta chain (EC 3.6.3.14); atpA (Rcas_1267): ATP synthase alpha chain (EC 3.6.3.14); atpG (Rcas_1266): ATP synthase gamma chain (EC 3.6.3.14); atpD (Rcas_1265): ATP synthase beta chain (EC 3.6.3.14); atpC (Rcas_1264): ATP synthase epsilon chain (EC 3.6.3.14).
- hepT. Site: TTGTTATGTATTTCACAA at -48 (score 5.8). Genes: hepT (Rcas_2323): Heptaprenyl diphosphate synthase component II (EC 2.5.1.30).
- rex. Site: TAGTGCTACACTTCACAT at -109 (score 4.3). Genes: rex (Rcas_1392): Redox-sensitive transcriptional regulator Rex.
- nuoA-nuoB-nuoC-nuoD-nuoI-nuoH-nuoJ-nuoK. Site: TTGTGATATACTCAACAA at -64 (score 5). Genes: nuoA (Rcas_2088): NADH ubiquinone oxidoreductase chain A (EC 1.6.5.3); nuoB (Rcas_2089): NADH-ubiquinone oxidoreductase chain B (EC 1.6.5.3); nuoC (Rcas_2090): NADH-ubiquinone oxidoreductase chain C (EC 1.6.5.3); nuoD (Rcas_2091): NADH-ubiquinone oxidoreductase chain D (EC 1.6.5.3); nuoI (Rcas_2092): NADH-ubiquinone oxidoreductase chain I (EC 1.6.5.3); nuoH (Rcas_2093): NADH-ubiquinone oxidoreductase chain H (EC 1.6.5.3); nuoJ (Rcas_2094): NADH-ubiquinone oxidoreductase chain J (EC 1.6.5.3); nuoK (Rcas_2095): NADH-ubiquinone oxidoreductase chain K (EC 1.6.5.3).
- pckA. Site: TCGTGATGTGTTGCACGG at -42 (score 3.9). Genes: pckA (Rcas_2846): Phosphoenolpyruvate carboxykinase [GTP] (EC 4.1.1.32).
- ctaB. Site: TTGTGAAGTTTGACACAA at -113 (score 4.7). Genes: ctaB (Rcas_4304): Heme O synthase, protoheme IX farnesyltransferase (EC 2.5.1.-).
- bchY-bchZ. Site: TTGTGATGTTTGTCACCT at -69 (score 4.7). Genes: bchY (Rcas_3744): Chlorophyllide reductase subunit BchY (EC 1.18.-.-); bchZ (Rcas_3743): Chlorophyllide reductase subunit BchZ (EC 1.18.-.-).
